EC 3.4.24.80: membrane-type matrix metalloproteinase-1 (BRENDA) (part 9 of 11)
Reaction: endopeptidase activity. Activates progelatinase A by cleavage of the propeptide at Asn37-/-Leu. Other bonds hydrolysed include Gly35-/-Ile in the propeptide of collagenase 3, and Asn341-/-Phe, Asp441-/-Leu and Gln354-/-Thr in the aggrecan interglobular domain

pH range:
- 6-9.2 (degradation of collagen I: over the whole pH range investigated the enzymatic activity toward the alpha-2 chain is significantly higher than that toward the alpha-1 chain. Difference is maximal at alkaline pH (being about 20fold at pH 9.2) and it decreases at neutral pH, such that at pH 7.3 the enzymatic processing of the alpha-2 chain is only about 5fold higher than for the alpha-1 chain); Homo sapiens [Gioia 2010]

Temperature optimum:
- 22 °C (assay at room temperature); Homo sapiens [Cerofolini 2016]
- 25 °C (assay at); Homo sapiens [Decaneto 2017]
- 37 assay at; Homo sapiens [Koo 2002]
- 37 °C; Homo sapiens [Decaneto 2015]
- 37 °C (assay at); Homo sapiens, Rattus norvegicus, Mus musculus [Bini 1999, Galvez 2001, Pei 1996, Rozanov 2001, Barbolina 2007, Park 2008, Gioia 2010, Cuffaro 2019, Pahwa 2019, Overland 2015, Majkowska 2017]

Temperature range:
- 10-55 °C (activity range); Homo sapiens [Decaneto 2015]

Stability:
- high stability against autolysis and proteolysis by yeast proteases; Homo sapiens [Roderfeld 2000]

Crystal structure:
- 2.75 A crystal structure of the complex between the catalytic domain of human membrane type 1-matrix metalloproteinase and bovine tissue inhibitor of metalloproteinase; Homo sapiens [Fernandez-Catalan 1998]
- purified recombinant His-tagged apoenzyme and Zn2+-MT1-MMP, X-ray diffraction structure determination and analysis at 2.24-2.88 A resolution, modelling with bound substrate peptide IAG; Homo sapiens [Decaneto 2017]
- sitting drop vapor diffusion method, using 0.1 M sodium malonate pH 4.0, 20% (w/v) PEG 3350, or 4% (v/v) tacsimate pH 6.0, 12% (w/v) PEG 3350, or 0.2 M ammonium nitrate, 20% (w/v) PEG 3350 pH 6.2; Homo sapiens [Ogata 2014]

Cloning:
- 18 kDa inactive fragment ranging from Tyr 112 to Ala 255, 21 kDa fragment ranging from Tyr 122 to Gly 284 and truncated form lacking the cytosolic domain; Homo sapiens [Toth 2002]
- C-terminal truncated form containing the hemopexin-like domain; Homo sapiens [Roderfeld 2000]
- catalytic and hinge domain; Homo sapiens [Koo 2002]
- catalytic and hinge domains of MMP-14 (Tyr112-Ile318), containing an N-terminal methionine and C-terminal hexa-histidines (chMMP-14) expressed as inclusion body in Escherichia coli; Homo sapiens [Hwang 2006]
- catalytic domain; Homo sapiens [Buttner 1998, Will 1996]
- catalytic domain of MT1-MMP expressed in Escherichia coli, MT1-MMP cDNAs cloned into vector pcDNA3-zeo; Homo sapiens [Rozanov 2005]
- cloned into a pcDNA3.0 expression vector; Homo sapiens [Mazzone 2004]
- cloned into pSG5 vector, expression in COS-1 cells; Homo sapiens [Cao 2004]
- cloned intop pCR-Blunt II TOPO vector; Xenopus laevis [Hasebe 2006]
- expressed in adenovirus; Homo sapiens [Sithu 2007]
- expressed in breast adenocarcinoma cells; Homo sapiens [Arroyo 2007]
- expressed in COS-7 cells; Homo sapiens [Wu 2004, Wu 2007]
- expressed in Escherichia coli; Homo sapiens [Park 2008]
- expressed in Escherichia coli BL21(DE3) cells; Homo sapiens [Ogata 2014, Woskowicz 2013]
- expressed in Escherichia coli BL21(DE3)pLysS cells and COS-7 cells; Homo sapiens [Itoh 2006b]
- expressed in lentivirus; Mus musculus [Basile 2007]
- expressed in LNCaP cells; Homo sapiens [Nguyen 2011]
- expressed in mouse bone marrow-derived stromal cells; Homo sapiens [Currie 2007]
- expressed in polarized human cancer cell lines A375, 451Lu, and HT-1080; Danio rerio [Coyle 2008]
- expressed in prostate cancer LNCaP cells; Homo sapiens [Cao 2008]
- expression analysis; Homo sapiens [Kaner 2009]
- expression in non-malignant monkey kidney epithelial BS-C-1 and CV-1 cells by co-infecting the cells with the vTF7-3 and vTF-MT1 vaccinia viruses; Homo sapiens [Toth 2005]
- gene MMP14, quantitative RT-PCR enzyme expression analysis; Homo sapiens [Majali-Martinez 2017]
- gene MMP14, recombinant coexpression of MMP14 with CCN5 in MCF-7 and CHO-K1 cells; Homo sapiens [Butler 2017]
- gene MMP14, recombinant expression in Escherichia coli strain BL21(DE3); Homo sapiens [Decaneto 2015]
- gene MMP14, recombinant expression of C-terminally His-tagged wild-type and mutant Co2+-MT1-MMPs and apoenzymes in Escherichia coli strain BL21(DE3), the plasmid contains the catalytic domain of human MT1-MMP together with the hinge linker to the hemopexin-like domain (residues 112-292). Interaction of the His-tag with the protein cleft, modelling, overview; Homo sapiens [Decaneto 2017]
- gene MMP14, recombinant expression of N-terminally HA3-tagged and C-terminally EGFP-tagged wild-type and mutant R111H enzymes in in MRC-5V1 immortalized human fetal lung fibroblasts, in which mutant protein localization is unlikely to be affected by dimerization with endogenous MMP14; Homo sapiens [de Vos 2018]
- gene MMP14, recombinant expression of wild-type and mutant enzymes in COS-1 cells; Mus musculus [Sakr 2018]
- gene MMP14, recombinant expression of wild-type enzyme, a soluble enzyme form, and different enzyme MT1-MMP domain constructs in MCF-7 cells, overview; Homo sapiens [Pahwa 2019]
- gene MMP14, transient recombinant overexpression of MT1-MMP in HT-1080 cells, quantitative expression analysis; Homo sapiens [Fan 2016]
- gene mmp14a, recombinant expression of C-terminally HA-tagged enzyme in in MRC-5V1 immortalized human fetal lung fibroblasts, in which mutant protein localization is unlikely to be affected by dimerization with endogenous MMP14; Danio rerio [de Vos 2018]
- gene mmp14b, recombinant expression of C-terminally HA-tagged enzyme in in MRC-5V1 immortalized human fetal lung fibroblasts, in which mutant protein localization is unlikely to be affected by dimerization with endogenous MMP14; Danio rerio [de Vos 2018]
- MT1-MMP cDNA subcloned between the HindIII and EcoRI sites of pCDNA3.1 Zeo+ mammalian expression vector, annealed olignucleotides coding for huMT1-MMP signal sequence cloned upstream of ECFP in the NheI-AgeI sites of the pEGFP-C1 vector, amplified residues 283-582 of huMT1-MMP cloned into the BgIII-EcoRI sites of huMT1SSc1 in-frame with EGFP; Homo sapiens [Sounni 2004]
- MT1-MMP expression in both the epithelial and stromal elements of head and neck squamous cell carcinoma cell line, low enzyme activity; Mus musculus [Zhang 2006]
- MT1-MMP, lacking the C-terminal transmembrane and cytoplasmic domains, expression in Pichia pastoris; Homo sapiens [Rozanov 2003]
- recombinant cdMT1-MMP expressed in Escherichia coli, recombinant deltaTM-MT1-MMP expressed in Pichia pastoris; Homo sapiens [Hurst 2004]
- recombinant expression of the truncation mutant MT1EADELTATM in Escherichia coli, expression of the PEX-domain-deleted MT1-MMP mutant; Homo sapiens [Itoh 2001]
- recombinant expression of wild-type and mutant enzymes in Escherichia coli strain Rosetta(DE3)pLysS in inclusion bodies; Homo sapiens [Cerofolini 2016]
- stable expression of FLAG-tagged MT1-MMP in A-431 cells, co-expression with Myc-tagged MT1-MMP; Homo sapiens [Niiya 2009]
- the catalytic domain (Tyr112-Val335) is expressed in Escherichia coli BL21 cells; Homo sapiens [Domoto 2012]
- truncated forms, mutations and wild type; Homo sapiens [Pei 1996]
- two truncated forms: CAT domain and CAT/PEX domain; Homo sapiens [Rozanov 2002]
- wild-type and various mutants: deletion of catalytic domain, deletion of POX domain, deletion of cytoplasmic tail, deletion of 8, 8 or 12 amino acids at C-terminus, all deletions except catalytic and PEX domain reduced internalization of the protein; Homo sapiens [Uekita 2001]

Purification:
- 18 kDa and 21 kDa fragment, homogeneity; Homo sapiens [Toth 2002]
- affinity purification from COS-7 cells; Homo sapiens [Wu 2004]
- catalytic domain; Homo sapiens [Rozanov 2002, Will 1996]
- inhibitor-tethered affinity purification with BB94; Homo sapiens [Toth 2005]
- nickel chelating column chromatography; Homo sapiens [Domoto 2012]
- purified from exclusion bodies; Homo sapiens [Rozanov 2005]
- recombinant C-terminally His-tagged wild-type and mutant Co2+-MT1-MMPs and apoenzymes from Escherichia coli strain BL21(DE3) by nickel affinity chromatography and ultrafiltration; Homo sapiens [Decaneto 2017]
- recombinant protein; Homo sapiens [Koo 2002]
- solubilized recombinant wild-type and mutant enzymes from Escherichia coli strain Rosetta(DE3)pLysS; Homo sapiens [Cerofolini 2016]
- truncated form, 90% pure; Homo sapiens [Roderfeld 2000]

Renaturation:
- dialysis against a 10fold volume of 50 mM Tris-HCl pH 8.5, 100 mM NaCl, 10 mM CaCl2, 10 mM zinc acetate, and 2 M urea; Homo sapiens [Ogata 2014]
- recombinant enzymes from Escherichia coli inclusion bodies by three steps of dialysis in buffer 1 containing 1.5 M urea, 50 mM Tris, pH 8, 150 mM NaCl, 5 mM CaCl2, 0.1 mM ZnCl2, 5 mM 2-mercaptoethanol, 1 mM 2-hydroxyethyl disulphide, 0.1% Brij 35 v/v, and 1 mM PMSF, or in buffer 2 containing 50 mM Tris, pH 8, 150 mM NaCl, 5 mM CaCl2, 0.05 mM ZnCl2, 5 mM 2-mercaptoethanol, 1 mM 2-hydroxyethyl disulphide, 0.1% Brij 35 v/v, and 1 mM PMSF, or in buffer 3 containing 50 mM Tris, pH 8.0, 150 mM NaCl, 5 mM CaCl2, 0.05 mM ZnCl2, 0.1% Brij 35 v/v, and 1 mM PMSF; Homo sapiens [Cerofolini 2016]
- refolding of the purified polypeptide to active enzyme by gradient dialysis with urea gradient from 6 M decreasing to 0 M and 2-mercaptoethanol gradient from 150 mM decreasing to 0 mM in the presence of CaCl2 and ZnCl2; Homo sapiens [Koo 2002]

Application:
- MMP-2 and MT1-MMP are cooperative dynamic components of a cell surface proteolytic axis involved in regulating the cellular signaling environment and pericellular collagen homeostasis; Homo sapiens [Tam 2004]
- association of MT1-MMP with different membrane subdomains may be crucial in the control of its different activities like cell migration, invasion or MT1-MMP-dependent signaling pathways; Homo sapiens [Mazzone 2004]
- degradomics method that efficiently identifies substrates of MMP-14; Homo sapiens [Hwang 2006]
- glycolysation of MT1-MMP may protect against autolysis and thus stabilize ative MT1-MMP; Homo sapiens [Wu 2004]
- analysis (screening, identification, and characterization of affinity peptides, AF7p and Cy5.5-HS7, specific to MT1-MMP and application in tumor imaging, overview. Feasibility of using the subtraction biopanning strategy to screen the affinity peptide targeting MT-loop regions and HS7 is a superior probe for noninvasively imaging MT1-MMP expression in MT1-MMP-positive tumor models. Usage of HS7 in early diagnosis of tumors and in peptide-mediated drugs); Homo sapiens [Li 2019]
- diagnostics (MMP-14 can be a biomarker in early development of mesothelioma tumours, overview); Homo sapiens [Crispi 2009]
- drug development (MMP-14 is an effective therapeutic target in therapy of mesothelioma tumours); Homo sapiens [Crispi 2009]
- drug development (dimeric MT1-MMP inhibitors might be further developed and exploited as an alternative tool to reduce cancer cell invasion); Homo sapiens [Cuffaro 2019]
- medicine (MT1-MMP and MMP gelatinase A function together in the extracellular matrix degradation or remodeling associated with metamorphosis, MT1-MMP has additional MMP gelatinase A independent roles in the development of adult longitudinal muscle in the intestine); Xenopus laevis [Hasebe 2006]
- medicine (MT1-MMP initiates substrate degradation and enhances cell migration, hemopexin-like domain and a nonenzymatic component of the catalytic domain of MT1-MMP are essential for MT1-MMP-mediated cell migration, Rac1 participates in the MT1-MMP signal transduction pathway); Homo sapiens [Cao 2004]
- medicine (MT1-MMP is involved in cell migration and collagen-induced mitogen-activated protein kinase-extracellular signal-related kinase activation, collagen-induced mitogen-activated protein kinase-extracellular signal-related kinase activation inhances MT1-MMP activity, hemopexin-like domain of MT1-MMP inhibits collagen-induced mitogen-activated protein kinase-extracellular signal-related kinase activation and migration); Homo sapiens [Takino 2004]
- medicine (MT1-MMP is involved in keratinocyte growth factor receptor expression and epithelial cell proliferation after acute airway injury); Mus musculus [Atkinson 2007]
- medicine (MT1-MMP proteolysis of T cell CD44 regulates adhesion and subsequent transmigration and homing of T cells into the pancreas, inhibition of T cell MT1-MMP is key to delaying the onset of diabetes); Mus musculus [Savinov 2005]
- medicine (MT1-MMP proteolysis of protective antigen markers makes the MT1-MMP-expressing aggressive invasive cells resistant to the cytotoxic effect of bipartite PA/FP59 toxin, synthetic inhibitors of MMPs are likely to increase the therapeutic anti-cancer effect of anthrax toxin, unique role of furin in the activation of protective antigen markers); Homo sapiens [Rozanov 2005]
- medicine (complex reciprocal effects of ERK1/2 and p38 MAPK in the regulation of MT1-MMP activity, which may complicate the use of MAPK-specific inhibitors as therapeutic agents to down-regulate the biologic effects of TGF-beta1 on pericellular collagen degradation and tumor invasion); Homo sapiens [Munshi 2004]
- medicine (considering the important role of apolipoproteinE for lipid metabolism and atherosclerosis protection, MMP-14 might play an essential role for the development of hyperlipidemia and atherosclerosis as a result of degradation of apolipoprotein E); Homo sapiens [Park 2008]
- medicine (endothelial cell invasion of collagen I gels is MT1-MMP dependent); Bos taurus [Nisato 2005]
- medicine (full enzymatic activity of MT1-MMP is required for a specific up-regulation of VEGF-A through an activation of Src tyrosine kinase pathways); Homo sapiens [Sounni 2004]
- medicine (mechanistic association between MT1-MMP levels and post-I/R remodeling, multiple targets for the interruption of augmented MT1-MMP activity and abundance with I/R); Sus scrofa [Deschamps 2005]
- medicine (some mercaptosulfide inhibitors effectively inhibit activation of proMMP-2 by endogenous MT1-MMP produced by HT1080 human fibrosarcoma cells, block fibronectin degradation by prostate cancer LNCaP cells stably transfected with MT1-MPP); Homo sapiens [Hurst 2005]
- medicine (the relationship between serum MT1-MMP and bone mineral density as well as bone metabolic markers in 206 Chinese postmenopausal women aged 43-80 years is investigated by Western analysis and ELISA. Multiple linear stepwise regression analysis shows that MT1-MMP is not a determinant factor for bone mineral density. Significant positive correlations between MT1-MMP and serum alkaline phosphatase, N-telopeptides of type I collagen are found, and remain significant after adjustment for age and body-mass index. Moreover, serum MT1-MMP, BAP, and NTX decreased in response to alendronate therapy MT1-MMP and bone turnover markers are correlated, and serum MT1-MMP levels may rise with increase in bone turnover); Homo sapiens [Prinzen 2009]
- medicine (the understanding of the regulatory mechanisms that control the activity of the key proteinase in tumor cell invasion, is essential for the design of potent and safe anti-cancer therapies); Homo sapiens [Rozanov 2003]
- medicine (therapeutic target in angiogenesis-related disease); Homo sapiens [Arroyo 2007]

References:
[Buttner 1998] Buttner, F.H.; Hughes, C.E.; Margerie, D.; Lichte, A.; Tschesche, H.; Caterson, B.; Bartnik, E. Membrane type 1 matrix metalloproteinase (MT1-MMP) cleaves the recombinant aggrecan susbtrate rAgg1murt at the æaggrecanase' and the MMP sites. Characterization of MT1-MMP catabolic activities on the interglobular domain of aggrecan (1998), Biochem. J., 333, 159-165.
[Fernandez-Catalan 1998] Fernandez-Catalan, C.; Bode, W.; Huber, R.; Turk, D.; Calvete, J.J.; Lichte, A.; Tchesche, H.; Maskos, K. Crystal structure of the complex formed by the membrane type 1-matrix metalloproteinase with the tissue inhibitor of metalloproteinases-2, the soluble progelatinase A receptor (1998), EMBO J., 17, 5238-5248.
[Bini 1999] Bini, A.; Wu, D.; Schnuer, J.; Kudryk, B.J. Characterization of stromelysin 1 (MMP-3), matrilysin (MMP-7), and membrane type 1 matrix metalloproteinase (MT1-MMP) derived fibrin(ogen) fragments D-dimer and D-like monomer: NH2-terminal sequences of late-stage digest fragments (1999), Biochemistry, 38, 13928-13936.
[Galvez 2001] Galvez, B.G.; Matias-Roman, S.; Albar, J.P.; Sanchez-Madrid, F.; Arroyo, A.G. Membrane type 1-matrix metalloproteinase is activated during migration of human endothelial cells and modulates endothelial motility and matrix remodeling (2001), J. Biol. Chem., 276, 37491-37500.
[Koo 2002] Koo, H.M.; Kim, J.H.; Hwang, I.K.; Lee, S.J.; Kim, T.H.; Rhee, K.H.; Lee, S.T. Refolding of the catalytic and hinge domains of human MT1-MMP expressed in Escherichia coli and its characterization (2002), Mol. Cell, 13, 118-124.
[Pei 1996] Pei, D.; Weiss, S.J. Transmembrane-deletion mutants of the membrane-type matrix metalloproteinase-1 process progelatinase A and express intrinsic matrix-degrading activity (1996), J. Biol. Chem., 271, 9135-9140.
[Roderfeld 2000] Roderfeld, M.; Buttner, F.H.; Bartnik, E.; Tschesche, H. Expression of human membrane type 1 matrix metalloproteinase in Pichia pastoris (2000), Protein Expr. Purif., 19, 369-374.
[Rozanov 2001] Rozanov, D.V.; Deryugina, E.I.; Ratnikov, B.I.; Monosov, E.Z.; Marchenko, G.N.; Quigley, J.P.; Strongin, A.Y. Mutation analysis of membrane type-1 matrix metalloproteinase (MT1-MMP). The role of the cytoplasmic tail Cys574, the active site Glu240, and furin cleavage motifs in oligomerization, processing, and self-proteolysis of MT1-MMP expressed in breast carcinoma cells (2001), J. Biol. Chem., 276, 25705-25714.
[Rozanov 2002] Rozanov, D.V.; Ghebrehiwet, B.; Postnova, T.I.; Eichinger, A.; Deryugina, E.I.; Strongin, A.Y. The hemopexin-like C-terminal domain of membrane type 1 matrix metalloproteinase regulates proteolysis of a multifunctional protein, gC1qR (2002), J. Biol. Chem., 277, 9318-9325.
[Toth 2002] Toth, M.; Hernandez-Barrantes, S.; Osenkowski, P.; Bernardo, M.M.; Gervasi, D.C.; Shimura, Y.; Meroueh, O.; Kotra, L.P.; Galvez, B.G.; Arroyo, A.G.; Mobashery, S.; Fridman, R. Complex pattern of membrane type 1 matrix metalloproteinase shedding: regulation by autocatalytic cell surface inactivation of active enzyme (2002), J. Biol. Chem., 277, 26340-26350.
[Uekita 2001] Uekita, T.; Itoh, Y.; Yana, I.; Ohno, H.; Seiki, M. Cytoplasmic tail-dependent internalization of membrane-type 1 matrix metalloproteinase is important for its invasion-promoting activity (2001), J. Cell Biol., 155, 1345-1356.
[Will 1996] Will, H.; Atkinson, S.J.; Butler, G.S.; Smith, B.; Murphy, G. The soluble catalytic domain of membrane type 1 matrix metalloproteinase cleaves the propeptide of progelatinase A and initiates autoproteolytic activation. Regulation by TIMP-2 and TIMP-3 (1996), J. Biol. Chem., 271, 17119-17123.
[Rozanov 2003] Rozanov, D.V.; Strongin, A.Y. Membrane Type-1 Matrix metalloproteinase functions as a proprotein self-convertase (2003), J. Biol. Chem., 278, 8257-8260.
[Hurst 2004] Hurst, D.R.; Schwartz, M.A.; Ghaffari, M.A.; Jin, Y.; Tschesche, H.; Fields, G.B.; Sang, Q.A. Catalytic- and ecto-domains of membrane type 1-matrix metalloproteinase have similar inhibition profiles but distinct endopeptidase activities (2004), Biochem. J., 377, 775-779.
[Toth 2005] Toth, M.; Osenkowski, P.; Hesek, D.; Brown, S.; Meroueh, S.; Sakr, W.; Mobashery, S.; Fridman, R. Cleavage at the stem region releases an active ectodomain of the membrane type 1 matrix metalloproteinase (2005), Biochem. J., 387, 497-506.
[Hurst 2005] Hurst, D.R.; Schwartz, M.A.; Jin, Y.; Ghaffari, M.A.; Kozarekar, P.; Cao, J.; Sang, Q.X. Inhibition of enzyme activity of and cell-mediated substrate cleavage by membrane type 1 matrix metalloproteinase by newly developed mercaptosulphide inhibitors (2005), Biochem. J., 392, 527-536.
[Takino 2004] Takino, T.; Miyamori, H.; Watanabe, Y.; Yoshioka, K.; Seiki, M.; Sato, H. Membrane type 1 matrix metalloproteinase regulates collagen-dependent mitogen-activated protein/extracellular signal-related kinase activation and cell migration (2004), Cancer Res., 64, 1044-1049.
[Nisato 2005] Nisato, R.E.; Hosseini, G.; Sirrenberg, C.; Butler, G.S.; Crabbe, T.; Docherty, A.J.; Wiesner, M.; Murphy, G.; Overall, C.M.; Goodman, S.L.; Pepper, M.S. Dissecting the role of matrix metalloproteinases (MMP) and integrin alpha(v)beta3 in angiogenesis in vitro: absence of hemopexin C domain bioactivity, but membrane-Type 1-MMP and alpha(v)beta3 are critical (2005), Cancer Res., 65, 9377-9387.
[Hasebe 2006] Hasebe, T.; Hartman, R.; Matsuda, H.; Shi, Y.B. Spatial and temporal expression profiles suggest the involvement of gelatinase A and membrane type 1 matrix metalloproteinase in amphibian metamorphosis (2006), Cell Tissue Res., 324, 105-116.
[Deschamps 2005] Deschamps, A.M.; Yarbrough, W.M.; Squires, C.E.; Allen, R.A.; McClister, D.M.; Dowdy, K.B.; McLean, J.E.; Mingoia, J.T.; Sample, J.A.; Mukherjee, R.; Spinale, F.G. Trafficking of the membrane type-1 matrix metalloproteinase in ischemia and reperfusion: relation to interstitial membrane type-1 matrix metalloproteinase activity (2005), Circulation, 111, 1166-1174.
[Rozanov 2005] Rozanov, D.V.; Golubkov, V.S.; Strongin, A.Y. Membrane type-1 matrix metalloproteinase (MT1-MMP) protects malignant cells from tumoricidal activity of re-engineered anthrax lethal toxin (2005), Int. J. Biochem. Cell Biol., 37, 142-154.
[Sounni 2004] Sounni, N.E.; Roghi, C.; Chabottaux, V.; Janssen, M.; Munaut, C.; Maquoi, E.; Galvez, B.G.; Gilles, C.; Frankenne, F.; Murphy, G.; Foidart, J.M.; Noel, A. Up-regulation of vascular endothelial growth factor-A by active membrane-type 1 matrix metalloproteinase through activation of Src-tyrosine kinases (2004), J. Biol. Chem., 279, 13564-13574.
[Cao 2004] Cao, J.; Kozarekar, P.; Pavlaki, M.; Chiarelli, C.; Bahou, W.F.; Zucker, S. Distinct roles for the catalytic and hemopexin domains of membrane type 1-matrix metalloproteinase in substrate degradation and cell migration (2004), J. Biol. Chem., 279, 14129-14139.
[Munshi 2004] Munshi, H.G.; Wu, Y.I.; Mukhopadhyay, S.; Ottaviano, A.J.; Sassano, A.; Koblinski, J.E.; Platanias, L.C.; Stack, M.S. Differential regulation of membrane type 1-matrix metalloproteinase activity by ERK 1/2- and p38 MAPK-modulated tissue inhibitor of metalloproteinases 2 expression controls transforming growth factor-beta1-induced pericellular collagenolysis (2004), J. Biol. Chem., 279, 39042-39050.
[Tam 2004] Tam, E.M.; Moore, T.R.; Butler, G.S.; Overall, C.M. Characterization of the distinct collagen binding, helicase and cleavage mechanisms of matrix metalloproteinase 2 and 14 (gelatinase A and MT1-MMP): the differential roles of the MMP hemopexin c domains and the MMP-2 fibronectin type II modules in collage (2004), J. Biol. Chem., 279, 43336-43344.
[Wu 2004] Wu, Y.I.; Munshi, H.G.; Sen, R.; Snipas, S.J.; Salvesen, G.S.; Fridman, R.; Stack, M.S. Glycosylation broadens the substrate profile of membrane type 1 matrix metalloproteinase (2004), J. Biol. Chem., 279, 8278-8289.
[Savinov 2005] Savinov, A.Y.; Rozanov, D.V.; Golubkov, V.S.; Wong, F.S.; Strongin, A.Y. Inhibition of membrane type-1 matrix metalloproteinase by cancer drugs interferes with the homing of diabetogenic T cells into the pancreas (2005), J. Biol. Chem., 280, 27755-27758.
[Mazzone 2004] Mazzone, M.; Baldassarre, M.; Beznoussenko, G.; Giacchetti, G.; Cao, J.; Zucker, S.; Luini, A.; Buccione, R. Intracellular processing and activation of membrane type 1 matrix metalloprotease depends on its partitioning into lipid domains (2004), J. Cell Sci., 117, 6275-6287.
[Hwang 2006] Hwang, H.J.; Park, H.J.; Chung, H.J.; Min, H.Y.; Park, E.J.; Hong, J.Y.; Lee, S.K. Inhibitory effects of caffeic acid phenethyl ester on cancer cell metastasis mediated by the down-regulation of matrix metalloproteinase expression in human HT1080 fibrosarcoma cells (2006), J. Nutr. Biochem., 17, 356-362.
[Atkinson 2007] Atkinson, J.J.; Toennies, H.M.; Holmbeck, K.; Senior, R.M. Membrane type 1 matrix metalloproteinase is necessary for distal airway epithelial repair and keratinocyte growth factor receptor expression after acute injury (2007), Am. J. Physiol. Lung Cell Mol. Physiol., 293, L600-L610.
[Wu 2007] Wu, Y.I.; Munshi, H.G.; Snipas, S.J.; Salvesen, G.S.; Fridman, R.; Stack, M.S. Activation-coupled membrane-type 1 matrix metalloproteinase membrane trafficking (2007), Biochem. J., 407, 171-177.
[Arroyo 2007] Arroyo, A.G.; Genis, L.; Gonzalo, P.; Matias-Roman, S.; Pollan, A.; Galvez, B.G. Matrix metalloproteinases: new routes to the use of MT1-MMP as a therapeutic target in angiogenesis-related disease (2007), Curr. Pharm. Des., 13, 1787-1802.
[Coyle 2008] Coyle, R.C.; Latimer, A.; Jessen, J.R. Membrane-type 1 matrix metalloproteinase regulates cell migration during zebrafish gastrulation: Evidence for an interaction with non-canonical Wnt signaling (2008), Exp. Cell Res., 314, 2150-2162.
[Sithu 2007] Sithu, S.D.; English, W.R.; Olson, P.; Krubasik, D.; Baker, A.H.; Murphy, G.; D'Souza, S.E. Membrane-type 1-matrix metalloproteinase regulates intracellular adhesion molecule-1 (ICAM-1)-mediated monocyte transmigration (2007), J. Biol. Chem., 282, 25010-25019.
[Basile 2007] Basile, J.R.; Holmbeck, K.; Bugge, T.H.; Gutkind, J.S. MT1-MMP controls tumor-induced angiogenesis through the release of semaphorin 4D (2007), J. Biol. Chem., 282, 6899-6905.
[Currie 2007] Currie, J.C.; Fortier, S.; Sina, A.; Galipeau, J.; Cao, J.; Annabi, B. MT1-MMP down-regulates the glucose 6-phosphate transporter expression in marrow stromal cells: a molecular link between pro-MMP-2 activation, chemotaxis, and cell survival (2007), J. Biol. Chem., 282, 8142-8149.
[Cao 2008] Cao, J.; Chiarelli, C.; Richman, O.; Zarrabi, K.; Kozarekar, P.; Zucker, S. Membrane type 1 matrix metalloproteinase induces epithelial-to-mesenchymal transition in prostate cancer (2008), J. Biol. Chem., 283, 6232-6240.
[Itoh 2006b] Itoh, Y.; Ito, N.; Nagase, H.; Evans, R.D.; Bird, S.A.; Seiki, M. Cell surface collagenolysis requires homodimerization of the membrane-bound collagenase MT1-MMP (2006), Mol. Biol. Cell, 17, 5390-5399.
[Zhang 2006] Zhang, W.; Matrisian, L.M.; Holmbeck, K.; Vick, C.C.; Rosenthal, E.L. Fibroblast-derived MT1-MMP promotes tumor progression in vitro and in vivo (2006), BMC Cancer, 6, 52.
[Barbolina 2007] Barbolina, M.V.; Adley, B.P.; Ariztia, E.V.; Liu, Y.; Stack, M.S. Microenvironmental regulation of membrane type 1 matrix metalloproteinase activity in ovarian carcinoma cells via collagen-induced EGR1 expression (2007), J. Biol. Chem., 282, 4924-4931.
[Prinzen 2009] Prinzen, C.; Truembach, D.; Wurst, W.; Endres, K.; Postina, R.; Fahrenholz, F. Differential gene expression in ADAM10 and mutant ADAM10 transgenic mice (2009), BMC Genomics, 10, 66.
[Park 2008] Park, J.H.; Park, S.M.; Park, S.H.; Cho, K.H.; Lee, S.T. Cleavage and functional loss of human apolipoprotein E by digestion of matrix metalloproteinase-14 (2008), Proteomics, 8, 2926-2935.
[Niiya 2009] Niiya, D.; Egawa, N.; Sakamoto, T.; Kikkawa, Y.; Shinkawa, T.; Isobe, T.; Koshikawa, N.; Seiki, M. Identification and characterization of Lutheran blood group glycoprotein as a new substrate of membrane-type 1 matrix metalloproteinase 1 (MT1-MMP): a systemic whole cell analysis of MT1-MMP-associating proteins in A431 cells (2009), J. Biol. Chem., 284, 27360-27369.
[Kaner 2009] Kaner, R.J.; Santiago, F.; Crystal, R.G. Up-regulation of alveolar macrophage matrix metalloproteinases in HIV1(+) smokers with early emphysema (2009), J. Leukoc. Biol., 86, 913-922.
[Crispi 2009] Crispi, S.; Calogero, R.A.; Santini, M.; Mellone, P.; Vincenzi, B.; Citro, G.; Vicidomini, G.; Fasano, S.; Meccariello, R.; Cobellis, G.; Menegozzo, S.; Pierantoni, R.; Facciolo, F.; Baldi, A.; Menegozzo, M. Global gene expression profiling of human pleural mesotheliomas: identification of matrix metalloproteinase 14 (MMP-14) as potential tumour target (2009), PLoS ONE, 4, e7016.
[Itoh 2001] Itoh, Y.; Takamura, A.; Ito, N.; Maru, Y.; Sato, H.; Suenaga, N.; Aoki, T.; Seiki, M. Homophilic complex formation of MT1-MMP facilitates proMMP-2 activation on the cell surface and promotes tumor cell invasion (2001), EMBO J., 20, 4782-4793.
[Gioia 2010] Gioia, M.; Fasciglione, G.F.; Monaco, S.; Iundusi, R.; Sbardella, D.; Marini, S.; Tarantino, U.; Coletta, M. pH dependence of the enzymatic processing of collagen I by MMP-1 (fibroblast collagenase), MMP-2 (gelatinase A), and MMP-14 ectodomain (2010), J. Biol. Inorg. Chem., 15, 1219-1232.
[Nguyen 2011] Nguyen, H.L.; Zucker, S.; Zarrabi, K.; Kadam, P.; Schmidt, C.; Cao, J. Oxidative stress and prostate cancer progression are elicited by membrane-type 1 matrix metalloproteinase (2011), Mol. Cancer Res., 9, 1305-1318.
[Ogata 2014] Ogata, H.; Decaneto, E.; Grossman, M.; Havenith, M.; Sagi, I.; Lubitz, W.; Knipp, M. Crystallization and preliminary X-ray crystallographic analysis of the catalytic domain of membrane type 1 matrix metalloproteinase (2014), Acta Crystallogr. Sect. F, 70, 232-235.
[Domoto 2012] Domoto, T.; Takino, T.; Guo, L.; Sato, H. Cleavage of hepatocyte growth factor activator inhibitor-1 by membrane-type MMP-1 activates matriptase (2012), Cancer Sci., 103, 448-454.
[Woskowicz 2013] Woskowicz, A.M.; Weaver, S.A.; Shitomi, Y.; Ito, N.; Itoh, Y. MT-LOOP-dependent localization of membrane type I matrix metalloproteinase (MT1-MMP) to the cell adhesion complexes promotes cancer cell invasion (2013), J. Biol. Chem., 288, 35126-35137.
[Li 2019] Li, X.; Ma, Z.; Wang, H.; Ren, L.; Zhang, D.; Liang, W.; Zhang, G.; Zhang, J.; Yu, D.; Fang, X. Screening, identification, and characterization of an affinity peptide specific to MT1-MMP and its application in tumor imaging (2019), Bioconjug. Chem., 30, 1507-1517 .
[Cuffaro 2019] Cuffaro, D.; Nuti, E.; Gifford, V.; Ito, N.; Camodeca, C.; Tuccinardi, T.; Nencetti, S.; Orlandini, E.; Itoh, Y.; Rossello, A. Design, synthesis and biological evaluation of bifunctional inhibitors of membrane type 1 matrix metalloproteinase (MT1-MMP) (2019), Bioorg. Med. Chem., 27, 196-207 .
[Decaneto 2015] Decaneto, E.; Suladze, S.; Rosin, C.; Havenith, M.; Lubitz, W.; Winter, R. Pressure and temperature effects on the activity and structure of the catalytic domain of human MT1-MMP (2015), Biophys. J., 109, 2371-2381 .
[Pahwa 2019] Pahwa, S.; Bhowmick, M.; Amar, S.; Cao, J.; Strongin, A.Y.; Fridman, R.; Weiss, S.J.; Fields, G.B. Characterization and regulation of MT1-MMP cell surface-associated activity (2019), Chem. Biol. Drug Des., 93, 1251-1264 .
[de Vos 2018] de Vos, I.J.; Tao, E.Y.; Ming Ong, S.L.; Goggi, J.L.; Scerri, T.; Wilson, G.R.; Low, C.G.M.; Wong, A.S.W.; Grussu, D.; Stegmann, A.P.A.; van Geel, M.; Janssen, R.; Amor, D.J.; Bahlo, M.; Dunn, N.R.; Carney, T.J.; Lockhart, P.J.; Coull, B.J.; van Steensel, M.A.M. Functional analysis of a hypomorphic allele shows that MMP14 catalytic activity is the prime determinant of the Winchester syndrome phenotype (2018), Hum. Mol. Genet., 27, 2775-2788 .
[Majali-Martinez 2017] Majali-Martinez, A.; Velicky, P.; Pollheimer, J.; Knoefler, M.; Yung, H.W.; Burton, G.J.; Tabrizi-Wizsy, N.G.; Lang, U.; Hiden, U.; Desoye, G.; Dieber-Rotheneder, M. Endothelin-1 down-regulates matrix metalloproteinase 14 and 15 expression in human first trimester trophoblasts via endothelin receptor type B (2017), Hum. Reprod., 32, 46-54 .
[Fan 2016] Fan, L.; Liu, L.; Zhu, C.; Zhu, Q.; Lu, S.; Liu, P. MT1-MMP inhibits the activity of Bst-2 via their cytoplasmic domains dependent interaction (2016), Int. J. Mol. Sci., 17, 818 .
[Overland 2015] Overland, A.C.; Insel, P.A. Heterotrimeric G proteins directly regulate MMP14/membrane type-1 matrix metalloprotease. A novel mechanism for GPCR-EGFR transactivation (2015), J. Biol. Chem., 290, 9941-9947 .
[Majkowska 2017] Majkowska, I.; Shitomi, Y.; Ito, N.; Gray, N.S.; Itoh, Y. Discoidin domain receptor 2 mediates collagen-induced activation of membrane-type 1 matrix metalloproteinase in human fibroblasts (2017), J. Biol. Chem., 292, 6633-6643 .
[Sakr 2018] Sakr, M.; Li, X.-Y.; Sabeh, F.; Feinberg, T.Y.; Tesmer, J.J.G.; Tang, Y.; Weiss, S.J. Tracking the Cartoon mouse phenotype hemopexin domain-dependent regulation of MT1-MMP pericellular collagenolytic activity (2018), J. Biol. Chem., 293, 8113-8127 .
[Butler 2017] Butler, G.S.; Connor, A.R.; Sounni, N. E.; Eckhard, U.; Morrison, C.J.; Noel, A.; Overall, C.M. Degradomic and yeast 2-hybrid inactive catalytic domain substrate trapping identifies new membrane-type 1 matrix metalloproteinase (MMP14) substrates CCN3 (Nov) and CCN5 (WISP2) (2017), Matrix Biol., 59, 23-38 .
[Decaneto 2017] Decaneto, E.; Vasilevskaya, T.; Kutin, Y.; Ogata, H.; Grossman, M.; Sagi, I.; Havenith, M.; Lubitz, W.; Thiel, W.; Cox, N. Solvent water interactions within the active site of the membrane type I matrix metalloproteinase (2017), Phys. Chem. Chem. Phys., 19, 30316-30331 .
[Cerofolini 2016] Cerofolini, L.; Amar, S.; Lauer, J.L.; Martelli, T.; Fragai, M.; Luchinat, C.; Fields, G.B. Bilayer membrane modulation of membrane type 1 matrix metalloproteinase (MT1-MMP) structure and proteolytic activity (2016), Sci. Rep., 6, 29511 .